N-(3-methoxyphenyl)-4-chlorocinnamanilide
Homo sapiens, Comparative Toxicogenomics Database, MeSH C477659

Interactions in context:
- N-(3-methoxyphenyl)-4-chlorocinnamanilide inhibits the reaction [rutacarpine results in increased phosphorylation of AKT1 protein] (PMID 28025122)
- N-(3-methoxyphenyl)-4-chlorocinnamanilide inhibits the reaction [Capsaicin results in increased expression of AR protein] (PMID 19059400)
- N-(3-methoxyphenyl)-4-chlorocinnamanilide inhibits the reaction [rutacarpine results in increased phosphorylation of CAMK2A protein] (PMID 28025122)
- N-(3-methoxyphenyl)-4-chlorocinnamanilide inhibits the reaction [rutecarpine inhibits the reaction [tert-Butylhydroperoxide results in increased activity of CASP3 protein]] (PMID 28025122)
- N-(3-methoxyphenyl)-4-chlorocinnamanilide inhibits the reaction [Capsaicin inhibits the reaction [Palmitic Acid results in increased expression of CCL3 mRNA]] (PMID 21745629)
- N-(3-methoxyphenyl)-4-chlorocinnamanilide inhibits the reaction [Capsaicin inhibits the reaction [Palmitic Acid results in increased expression of CXCL8 mRNA]] (PMID 21745629)
- N-(3-methoxyphenyl)-4-chlorocinnamanilide inhibits the reaction [rutacarpine results in increased expression of HMOX1 mRNA] (PMID 28025122)
- N-(3-methoxyphenyl)-4-chlorocinnamanilide analog binds to and results in decreased activity of TRPV1 protein (PMID 12922928)

Effects on cell and tissue processes:
- N-(3-methoxyphenyl)-4-chlorocinnamanilide inhibits the reaction [Capsaicin results in increased apoptotic process], in Urinary Bladder, Cell Line, Tumor (PMID 19502594)
- N-(3-methoxyphenyl)-4-chlorocinnamanilide inhibits the reaction [Capsaicin results in decreased cell cycle], in Urinary Bladder, Cell Line, Tumor (PMID 19502594)
- N-(3-methoxyphenyl)-4-chlorocinnamanilide inhibits the reaction [rutecarpine inhibits the reaction [tert-Butylhydroperoxide results in increased cell death]], in Hep G2 Cells (PMID 28025122)
- N-(3-methoxyphenyl)-4-chlorocinnamanilide inhibits the reaction [Capsaicin results in decreased cell population proliferation], in Urinary Bladder, Cell Line, Tumor (PMID 19502594)
- N-(3-methoxyphenyl)-4-chlorocinnamanilide inhibits the reaction [rutecarpine inhibits the reaction [tert-Butylhydroperoxide results in increased reactive oxygen species biosynthetic process]], in Hep G2 Cells (PMID 28025122)
